MNXR192937: thiazoline synthase

Reaction: a [protein]-(L-amino acyl-L-cysteine) (MNXM1134678) + ATP (MNXM3) = a [protein]-(1S,4R)-2-(C-substituted-aminomethyl)-4-acyl-2-thiazoline (MNXM1134693) + diphosphate (MNXM11) + H(+) (MNXM1) + AMP (MNXM728294)
Mass and charge balanced.
EC numbers: 6.2.2.3 (thiazoline synthase)

The same reaction in each source database:
- MetaCyc RXN-21184: ATP + a [protein]-(L-amino acyl-L-cysteine) => AMP + diphosphate + a [protein]-(1S,4R)-2-(C-substituted-aminomethyl)-4-acyl-2-thiazoline + H+
